Organism: Escherichia coli (strain SMS-3-5 / SECEC)

Sub-pathway: L-seryl-tRNA(Sec) from L-serine and tRNA(Sec)
Step 1 of 1: Serine--tRNA ligase, gene serS (EcSMS35_2227), UniProt B1LJX0, EC 6.1.1.11
  tRNA(Ser) + L-serine + ATP = L-seryl-tRNA(Ser) + AMP + diphosphate + H(+) [RHEA:12292]
  tRNA(Sec) + L-serine + ATP = L-seryl-tRNA(Sec) + AMP + diphosphate + H(+) [RHEA:42580]
  Location: Cytoplasm
  Function: Catalyzes the attachment of serine to tRNA(Ser). Is also able to aminoacylate tRNA(Sec) with serine, to form the misacylated tRNA L-seryl-tRNA(Sec), which will be further converted into selenocysteinyl-tRNA(Sec).
  Evidence for the pathway: by sequence model

Sub-pathway: selenocysteinyl-tRNA(Sec) from L-seryl-tRNA(Sec) (bacterial route)
Step 1 of 1: L-seryl-tRNA(Sec) selenium transferase, gene selA (EcSMS35_3919), UniProt B1LK21, EC 2.9.1.1
  L-seryl-tRNA(Sec) + selenophosphate + H(+) = L-selenocysteinyl-tRNA(Sec) + phosphate [RHEA:22728]
  Cofactors: pyridoxal 5'-phosphate
  Location: Cytoplasm
  Evidence for the pathway: by sequence model

Pathway: selenocysteinyl-tRNA(Sec) biosynthesis (aminoacyl-trna biosynthesis) in Escherichia coli (strain SMS-3-5 / SECEC).
